Relations of Homo sapiens SOS1 in Comparative Toxicogenomics Database, through Pathway Commons
Pathway Commons computed the links between genes from records about chemicals. Many just mean that two genes share a chemical or a treatment in the cited papers.

SOS1 changes the state of HRAS [PMID 1371879, 1377053, 1379346, 1460037, 1532814, 1549362 and 261 more]; KRAS [PMID 1371879, 1377053, 1460037, 1532814, 1569084, 1604323 and 153 more].
SOS1 has its expression controlled by ESR1 [PMID 30615907].
SOS1 has its state changed by AQP7 [PMID 11972053, 32406909]; AQP9 [PMID 11972053, 19341753, 32406909]; AS3MT [PMID 28537708, 32406909]; CTSL [PMID 23968587, 32406909]; GSTO1 [PMID 16930657, 32406909]; PNP [PMID 12928150, 19248796, 32406909]; SLCO1B1 [PMID 16479312, 32406909].
SOS1 is affected by (+)-Tetrandrine [PMID 30549224]; 2,3,7,8-tetrachlorodibenzodioxine [PMID 11007951, 16697128, 19692669, 20106945, 21570461, 21632981 and 1 more]; 3,3',4,4',5-pentachlorobiphenyl [PMID 19692669]; 3,3',4,4'-tetrachlorobiphenyl [PMID 20638727]; 3-methylcholanthrene [PMID 16619036, 20348232]; Arsenic [PMID 18414638]; CGP 52608 [PMID 28238834]; Copper [PMID 30911355]; DDT [PMID 9070211]; Delta(9)-tetrahydrocannabinol [PMID 29691375]; FR900359 [PMID 37730182]; Glyphosate [PMID 31295307]; Lactic Acid [PMID 30851411]; Mecamylamine [PMID 16949557]; N(alpha)-methyl-L-tryptophan [PMID 31054353]; Nicotine [PMID 16949557]; Resveratrol [PMID 21467134]; Selenium [PMID 19244175]; Vincristine [PMID 16001973]; Vitamin E [PMID 19244175]; Zinc deficiency [PMID 18593933]; actinomycin D [PMID 16001973]; aflatoxin B1 [PMID 27153756, 30157460]; aflatoxin M1 [PMID 30928695]; allyl isothiocyanate [PMID 37318315].
SOS1 is affected by aristolochic acid A [PMID 33212167]; arsenite(3-) [PMID 32406909]; atrazine [PMID 22378314]; benzo[a]pyrene [PMID 20106945, 21632981, 30157460, 30453624]; benzo[e]pyrene [PMID 30157460]; bisdemethoxycurcumin [PMID 35735092]; bisphenol A [PMID 20678512, 30615907, 31601247, 32145629, 33221593]; bufalin [PMID 23949904]; butanal [PMID 26079696]; caffeine [PMID 35688186]; cannabidiol [PMID 30096889, 32992648]; carbamazepine [PMID 24752500]; chelator [PMID 30911355]; chrysin [PMID 30578657]; coumarin [PMID 35688186]; crocidolite asbestos [PMID 17331233]; cycloheximide [PMID 11007951]; deguelin [PMID 25322282]; diclofenac [PMID 24752500]; dioxygen [PMID 32992648]; diuron [PMID 35967413]; doxorubicin [PMID 16001973, 29803840]; dutasteride [PMID 17636412]; enzyme inhibitor [PMID 25825487]; formaldehyde [PMID 20655997].
SOS1 is affected by fulvestrant [PMID 31601247]; gold molecular entity [PMID 34973136]; hydrogen peroxide [PMID 18951874]; leflunomide [PMID 28988120]; methapyrilene [PMID 30157460]; methylmercury chloride [PMID 28001369]; nickel atom [PMID 23195993]; ouabain [PMID 28795476]; ozone [PMID 32992648]; perfluorooctane-1-sulfonic acid [PMID 27153767]; protein kinase inhibitor [PMID 28003376]; quercetin [PMID 21632981, 23645742]; testosterone enanthate [PMID 17440010]; tubocurarine [PMID 16949557]; urethane [PMID 28818685]; valproic acid [PMID 23179753, 25979313, 26272509, 28001369, 29154799]; vorinostat [PMID 27188386].
SOS1 is in a complex with AHR; G3BP1; GRB2 [PMID 8112292, 9489702, 9716598, 11071869, 11377828, 11777939 and 6 more]; HRAS [PMID 9690470, 12628188, 14681455, 15507210, 15689573, 24550516 and 1 more]; KRAS [PMID 15689573]; RORA.